Enzyme: thermospermine synthase
EC 2.5.1.79
Class: Transferases > Transferring alkyl or aryl groups, other than methyl groups > Transferring alkyl or aryl groups, other than methyl groups (only sub-subclass identified to date)
Systematic name: S-adenosyl 3-(methylsulfanyl)propylamine:spermidine 3-aminopropyltransferase (thermospermine-forming)
Also called: TSPMS; ACL5; SAC51; S-adenosyl 3-(methylthio)propylamine:spermidine 3-aminopropyltransferase (thermospermine synthesizing)

[Reaction]
- S-adenosyl 3-(methylsulfanyl)propylamine + spermidine = S-methyl-5'-thioadenosine + thermospermine + H+

[Reactions in KEGG]
- S-Adenosylmethioninamine + Spermidine <=> 5'-Methylthioadenosine + Thermospermine + H+ (R09531)

[Substrates]
- S-adenosyl 3-(methylsulfanyl)propylamine; spermidine

[Products]
- S-methyl-5'-thioadenosine; thermospermine; H+

[Comment]
- This plant enzyme is crucial for the proper functioning of xylem vessel elements in the vascular tissues of plants [3].

[Orthologs]
- thermospermine synthase (ACL5, K18787): Arabidopsis ACL5

[History]
- EC 2.5.1.79 created 2010, modified 2013

[References]
- Romer P et al. Investigations about N-aminopropyl transferases probably involved in biomineralization. J Physiol Pharmacol 59 Suppl 5:27-37 (2008) PMID:19075322
- Knott JM et al. Putative spermine synthases from Thalassiosira pseudonana and Arabidopsis thaliana synthesize thermospermine rather than spermine. FEBS Lett 581:3081-6 (2007) PMID:17560575
- Muniz L et al. ACAULIS5 controls Arabidopsis xylem specification through the prevention of premature cell death. Development 135:2573-82 (2008) PMID:18599510
